Mechanism for lymphopenia in SARS and COVID‐19 patients
Is lymphopenia different between SARS and COVID‐19 patients?. Shaomin Yan, et al. FASEB J. 2021 Feb;35(2):e21245. PMC7995142, F1

Mechanism for lymphopenia in SARS and COVID‐19 patients. Decreased amount of lymphocytes in circulation causes lymphopenia (central violet rectangle). This symptom can be found in SARS and COVID‐19 patients as well as in the patients with sepsis, severe trauma, extensive burns, major surgery (top part). These circumstances trigger a stress response to stimulate the hypothalamic‐pituitary‐adrenal axis. Both an excessive amount of endogenous glucocorticoids (green arrows) and exogenous glucocorticoids (orange arrows) cause lymphocytes to move out from the peripheral circulation and apoptosis of lymphocytes (central vertical part). Two signaling pathways induce apoptosis: mitochondrial pathway and death receptor pathway (left‐hand lower part). The activation of p53 can inhibit the replication of SARS‐CoV and SARS‐CoV‐2, and also induce apoptosis in lymphocytes (right‐hand lower part). Consequently, lymphocyte apoptosis brings about the damage of the immune system and immune suppression (bottom part). ACE2, the angiotensin I‐converting enzyme 2; TACE, the TNF‐α‐converting enzyme; TMPRSS2, the cellular serine protease.
